Type: protein
Organism: Homo sapiens

Targets:
1. [this protein] increases the expression of HES6 by transcriptional regulation (indirect). PMID 17826772
2. [this protein] increases the expression of MUC2 by transcriptional regulation (indirect). PMID 17000673

Regulator: ATOH1
Identifier: Q92858
Protein name: Transcription factor ATOH1